Regulon: CblR regulon
Species: Pyrococcus furiosus DSM 3638
Database: RegPrecise 3
Biological process: Cobalamin biosynthesis
Regulog: CblR - Thermococcales
Regulator type: Transcription factor
Size: 22 genes in 10 operons
Method: comparative genomics reconstruction; positions are relative to the first gene's start codon

Regulated operons:
Operon meaB-mceE
  Site: TTGGATAATTTCTCCAG at -26 (score 5.5)
  meaB (PF1947): GTP-dependent assembly of methylmalonyl-CoA mutase
  mceE (PF1948): Methylmalonyl-CoA epimerase (EC 5.1.99.1)
Operon mutB_N
  Site: GTGGATAAAAAAGCCAG at -83 (score 4.6)
  mutB_N (PF1477): Methylmalonyl-CoA mutase (EC 5.4.99.2), alpha subunit, N-terminal
Operon cobS-cobS-PF0838-PF0839-cobY-cobY-PF0841.1n
  Site: TTGGATTAATTAGCCAG at -25 (score 5.1)
  cobS (PF0836): Cobalamin-5-phosphate synthase
  cobS (PF0837): Cobalamin-5-phosphate synthase
  PF0838: Function Code: 16.1 Conserved Hypothetical
  PF0839: Function Code: 16.1 Conserved Hypothetical
  cobY (PF0840): Adenosylcobinamide-phosphate guanylyltransferase CobY (EC 2.7.7.62)
  cobY (PF0841): Adenosylcobinamide-phosphate guanylyltransferase CobY (EC 2.7.7.62)
  PF0841.1n: hypothetical protein
Operon sucD
  Site: TTGGATATTTAATCCAA at -71 (score 5.6)
  sucD (PF0233): Archaeal succinyl-CoA ligase [ADP-forming] alpha chain (EC 6.2.1.5)
Operon cobT
  Site: ATGGATAAAAAATCCAT at -27 (score 5.3)
  cobT (PF0303): Nicotinate-nucleotide--dimethylbenzimidazole phosphoribosyltransferase (EC 2.4.2.21)
Operon nrdD-nrdG
  Sites: ATGGATATTTTAGCCAA at -99 (score 5.2); TTGGACAAAATATCCAA at -29 (score 5.6)
  nrdD (PF1971): Ribonucleotide reductase of class III (anaerobic), large subunit (EC 1.17.4.2)
  nrdG (PF1972): Ribonucleotide reductase of class III (anaerobic), activating protein (EC 1.97.1.4)
Operon btuC-btuD
  Site: TTGGCATATTTGTCCAA at -19 (score 4.7)
  btuC (PF0503): Vitamin B12 ABC transporter, permease component BtuC
  btuD (PF0502): Vitamin B12 ABC transporter, ATPase component BtuD
Operon mutB_C
  Site: TAGGATAAAATGTCCAA at -78 (score 5.1)
  mutB_C (PF1946): B12 binding domain of Methylmalonyl-CoA mutase (EC 5.4.99.2)
Operon cbiB-PF0295-cobZ-cobD
  Site: GCGGATAAAATATCCAA at -19 (score 5.1)
  cbiB (PF0296): Adenosylcobinamide-phosphate synthase
  PF0295: conserved hypothetical protein [Pyrococcus horikoshii]; COG2102: Predicted ATPases of PP-loop superfamily; IPR002761: Domain of unknown function DUF71
  cobZ (PF0294): Predicted alpha-ribazole-5'-phosphate phosphatase CobZ (EC 3.1.3.73)
  cobD (PF0293): L-threonine 3-O-phosphate decarboxylase (EC 4.1.1.81)
Operon btuF
  Sites: TTGGATTTTTTATCCAA at -72 (score 5.6); TTGGATGATTAATCCAA at -29 (score 5.2)
  btuF (PF1774): Vitamin B12 ABC transporter, B12-binding component BtuF
